Organism: Shewanella baltica OS155
Source: RegPrecise 3
Regulator type: Transcription factor
Regulation mode: repressor
Size: 5 genes in 2 operons
Method: comparative genomics reconstruction; positions are relative to the first gene's start codon

Regulated operons:
- bioA. Site: CTGTCAACG-(15)-AGTTTACTA at -66 (score 7.5). Genes: bioA (Sbal_1757): Adenosylmethionine-8-amino-7-oxononanoate aminotransferase (EC 2.6.1.62).
- bioB-bioF-bioC-bioD. Site: TAGTAAACT-(15)-CGTTGACAG at -89 (score 7.5). Genes: bioB (Sbal_1758): Biotin synthase (EC 2.8.1.6); bioF (Sbal_1759): 8-amino-7-oxononanoate synthase (EC 2.3.1.47); bioC (Sbal_1760): Biotin synthesis protein bioC; bioD (Sbal_1761): Dethiobiotin synthetase (EC 6.3.3.3).

Regulon: BirA regulon
Biological process: Biotin biosynthesis
Effector: Biotin
Regulator family: BirA
Regulator locus tag: Sbal_4174
Regulog: BirA - Shewanellaceae
